MNXR193720: reaction in the MetaNetX namespace

Reaction: PMF (MNXM01) [side 1] + beta-D-Gal-(1->4)-beta-D-Gal-(1->4)-[beta-D-GlcNAc-(1->2)]-beta-D-Glc-(1->3)-alpha-D-GalNAc-PP-Und (MNXM1132638) [side 2] = PMF (MNXM01) [side 2] + beta-D-Gal-(1->4)-beta-D-Gal-(1->4)-[beta-D-GlcNAc-(1->2)]-beta-D-Glc-(1->3)-alpha-D-GalNAc-PP-Und (MNXM1132638) [side 1]
Mass and charge balanced. Transport between compartments.
Compounds:
- PMF (MNXM01; mnx:PMF), H, charge 1, SMILES [H+]
- beta-D-Gal-(1->4)-beta-D-Gal-(1->4)-[beta-D-GlcNAc-(1->2)]-beta-D-Glc-(1->3)-alpha-D-GalNAc-PP-Und (MNXM1132638; metacycM:CPD-23918), C89H146N2O32P2, charge -2, SMILES CC(=O)N[C@H]1[C@H](O[C@H]2[C@H](O[C@H]3[C@@H](O)[C@@H](CO)O[C@H](OP(=O)([O-])OP(=O)([O-])OC/C=C(/C)CC/C=C(/C)CC/C=C(/C)CC/C=C(/C)CC/C=C(/C)CC/C=C(/C)CC/C=C(/C)CC/C=C(/C)CC/C=C(\C)CC/C=C(\C)CCC=C(C)C)[C@@H]3NC(C)=O)O[C@H](CO)[C@@H](O[C@@H]3O[C@H](CO)[C@H](O[C@@H]4O[C@H](CO)[C@H](O)[C@H](O)[C@H]4O)[C@H](O)[C@H]3O)[C@@H]2O)O[C@H](CO)[C@@H](O)[C@@H]1O
EC numbers: 7.5.99.a

The same reaction in each source database:
- MetaCyc RXN-22188: beta-D-Gal-(1->4)-beta-D-Gal-(1->4)-[beta-D-GlcNAc-(1->2)]-beta-D-Glc-(1->3)-alpha-D-GalNAc-PP-Und [inside] + H+ [outside] => beta-D-Gal-(1->4)-beta-D-Gal-(1->4)-[beta-D-GlcNAc-(1->2)]-beta-D-Glc-(1->3)-alpha-D-GalNAc-PP-Und [outside] + H+ [inside]
